Tadalafil
Mus musculus, Comparative Toxicogenomics Database, MeSH D000068581

Tadalafil results in increased phosphorylation of protein:
- Mapk1, Mapk3 (PMID 18082193)

Tadalafil results in increased expression of mRNA:
- Ogn, Prkg2 (PMID 32513693)

Tadalafil results in decreased expression of mRNA:
- Bmp2 (PMID 32513693)

Interactions in context:
- Tadalafil inhibits the reaction [Thioacetamide results in increased expression of AIF1 protein] (PMID 31323263)
- Tadalafil inhibits the reaction [Streptozocin results in increased expression of APP protein modified form] (PMID 34428446)
- Tadalafil inhibits the reaction [Doxorubicin results in decreased expression of BCL2 protein] (PMID 20543097)
- Tadalafil inhibits the reaction [Streptozocin results in decreased expression of BDNF protein] (PMID 34428446)
- Tadalafil inhibits the reaction [Thioacetamide results in decreased expression of BDNF protein] (PMID 31323263)
- Tadalafil inhibits the reaction [Streptozocin results in decreased expression of BECN1 protein modified form] (PMID 34428446)
- Tadalafil inhibits the reaction [Streptozocin results in decreased expression of CCND1 mRNA] (PMID 34428446)
- Tadalafil inhibits the reaction [Thioacetamide results in decreased phosphorylation of CREB1 protein] (PMID 31323263)
- Tadalafil inhibits the reaction [Streptozocin results in increased phosphorylation of CTNNB1 protein] (PMID 34428446)
- Tadalafil inhibits the reaction [Doxorubicin results in decreased expression of GATA4 protein] (PMID 20543097)
- Tadalafil inhibits the reaction [Thioacetamide results in increased expression of GFAP protein] (PMID 31323263)
- Tadalafil inhibits the reaction [Thioacetamide results in decreased expression of GRIA1 protein] (PMID 31323263)
- Tadalafil inhibits the reaction [Thioacetamide results in decreased expression of GRIA2 protein] (PMID 31323263)
- Tadalafil inhibits the reaction [Thioacetamide results in decreased expression of GRIN2A protein] (PMID 31323263)
- Tadalafil inhibits the reaction [Streptozocin results in decreased phosphorylation of GSK3B protein] (PMID 34428446)
- Tadalafil inhibits the reaction [Thioacetamide results in decreased phosphorylation of GSK3B protein] (PMID 31323263)
- Tadalafil inhibits the reaction [Thioacetamide results in increased expression of IL1B protein] (PMID 31323263)
- Tadalafil inhibits the reaction [Streptozocin results in increased expression of IL23A protein] (PMID 34428446)
- Tadalafil inhibits the reaction [Streptozocin results in increased expression of IL27 protein] (PMID 34428446)
- Tadalafil inhibits the reaction [Thioacetamide results in increased expression of IL6 protein] (PMID 31323263)
- Tadalafil inhibits the reaction [Thioacetamide results in increased phosphorylation of MAPK1 protein] (PMID 31323263)
- Tadalafil inhibits the reaction [Thioacetamide results in increased phosphorylation of MAPK3 protein] (PMID 31323263)
- Tadalafil inhibits the reaction [Streptozocin results in increased expression of MAPT protein modified form] (PMID 34428446)
- Tadalafil inhibits the reaction [Streptozocin results in increased expression of MTOR protein modified form] (PMID 34428446)
- Tadalafil inhibits the reaction [Streptozocin results in decreased expression of PPP2CA protein modified form] (PMID 34428446)
- [Tadalafil co-treated with Thioacetamide] results in increased expression of PRKG1 protein (PMID 31323263)
- Tadalafil inhibits the reaction [Streptozocin results in decreased expression of PRKG1 protein] (PMID 34428446)
- Tadalafil inhibits the reaction [Streptozocin results in increased expression of RELA protein modified form] (PMID 34428446)
- Tadalafil inhibits the reaction [Thioacetamide results in increased phosphorylation of RELA protein] (PMID 31323263)
- Tadalafil inhibits the reaction [Thioacetamide results in decreased expression of SYP protein] (PMID 31323263)
- Tadalafil inhibits the reaction [Thioacetamide results in increased expression of TNF protein] (PMID 31323263)
- Tadalafil inhibits the reaction [Streptozocin results in decreased expression of WNT3A protein] (PMID 34428446)

Effects on cell and tissue processes:
- Tadalafil inhibits the reaction [Streptozocin results in decreased activation of protein kinase B activity], in Hippocampus (PMID 34428446)
- Tadalafil results in increased adipose tissue development, in 3T3-L1 Cells (PMID 20471953)
- Tadalafil inhibits the reaction [[Streptozocin results in decreased positive regulation of protein serine/threonine kinase activity] which results in decreased AMP-activated protein kinase activity], in Hippocampus (PMID 34428446)
- Tadalafil inhibits the reaction [Doxorubicin results in increased apoptotic process], in Heart Ventricles, Myocardium (PMID 20543097)
- Tadalafil results in decreased apoptotic process, in Penis (PMID 18082193)
- Tadalafil inhibits the reaction [Thioacetamide results in increased astrocyte activation], in Cerebral Cortex, Astrocytes (PMID 31323263)
- Tadalafil inhibits the reaction [Thioacetamide results in increased astrocyte activation], in CA1 Region, Hippocampal, Astrocytes (PMID 31323263)
- Tadalafil inhibits the reaction [[Thioacetamide results in increased astrocyte activation] which results in increased expression of GFAP protein], in Cerebral Cortex, Astrocytes (PMID 31323263)
- Tadalafil inhibits the reaction [[Thioacetamide results in increased astrocyte activation] which results in increased expression of GFAP protein], in CA1 Region, Hippocampal, Astrocytes (PMID 31323263)
- Tadalafil results in increased bone development, in Bone and Bones (PMID 32513693)
- Tadalafil results in increased bone mineralization, in Femur (PMID 32513693)
- Tadalafil results in increased bone mineralization, in Tibia (PMID 32513693)
- Tadalafil results in increased bone mineralization, in Spine (PMID 32513693)
- Tadalafil results in increased bone mineralization, in Skeleton (PMID 32513693)
- Tadalafil inhibits the reaction [Doxorubicin results in decreased cardiac muscle contraction], in Heart Ventricles (PMID 20543097)
- Tadalafil inhibits the reaction [Streptozocin results in increased cGMP metabolic process], in Hippocampus (PMID 34428446)
- Tadalafil inhibits the reaction [[Streptozocin results in increased cGMP metabolic process] which results in decreased abundance of Cyclic GMP], in Hippocampus (PMID 34428446)
- Tadalafil inhibits the reaction [Thioacetamide results in decreased learning] (PMID 31323263)
- Tadalafil inhibits the reaction [Thioacetamide results in decreased memory] (PMID 31323263)
- Tadalafil inhibits the reaction [Thioacetamide results in increased microglial cell activation], in Cerebral Cortex, Microglia (PMID 31323263)
- Tadalafil inhibits the reaction [Thioacetamide results in increased microglial cell activation], in CA1 Region, Hippocampal, Microglia (PMID 31323263)
- Tadalafil inhibits the reaction [[Thioacetamide results in increased microglial cell activation] which results in increased expression of AIF1 protein], in Cerebral Cortex, Microglia (PMID 31323263)
- Tadalafil inhibits the reaction [[Thioacetamide results in increased microglial cell activation] which results in increased expression of AIF1 protein], in CA1 Region, Hippocampal, Microglia (PMID 31323263)
- Tadalafil inhibits the reaction [Thioacetamide results in increased nitric oxide biosynthetic process], in Serum (PMID 31323263)
- Tadalafil results in increased osteoblast proliferation, in Mesenchymal Stem Cells, Cells, Cultured (PMID 32513693)
- Tadalafil inhibits the reaction [[TNFSF11 protein co-treated with CSF1R protein] results in increased osteoclast proliferation], in Mesenchymal Stem Cells, Cells, Cultured (PMID 32513693)
- Tadalafil results in decreased osteoclast proliferation, in Bone and Bones (PMID 32513693)
- Tadalafil inhibits the reaction [Streptozocin results in decreased positive regulation of protein serine/threonine kinase activity], in Hippocampus (PMID 34428446)
- Tadalafil inhibits the reaction [Doxorubicin results in increased response to oxidative stress], in Heart Ventricles, Myocardium (PMID 20543097)
- Tadalafil inhibits the reaction [Thioacetamide results in decreased synapse organization], in Cerebral Cortex (PMID 31323263)
- Tadalafil inhibits the reaction [[Thioacetamide results in decreased synapse organization] which results in decreased expression of SYP protein], in Cerebral Cortex (PMID 31323263)
